EC 6.3.3.5: O-ureido-D-serine cyclo-ligase

Class: Ligases (EC 6.-.-.-) > Forming carbon-nitrogen bonds (EC 6.3.-.-) > Cyclo-ligases (EC 6.3.3.-)
Reaction catalysed:
- O-ureido-D-serine + ATP + H2O + H(+) = D-cycloserine + NH4(+) + ADP + CO2 + phosphate
Rhea reactions: O-ureido-D-serine + ATP + H2O + H(+) = D-cycloserine + NH4(+) + ADP + CO2 + phosphate (RHEA:36711)
Comments:
- The enzyme participates in the biosynthetic pathway of D-cycloserine, an antibiotic substance produced by several Streptomyces species.
Cofactors recorded on its proteins: Mg(2+) (1)

Swiss-Prot proteins (1 in 1 organisms):
- Streptomyces lavendulae: dcsG (D2Z030)
